Organism: Homo sapiens

Complexes listed under this subunit:
[this subunit] x2 [PDB; PDB:1m8y, PDB:2yjy, PDB:3q0n, PDB:3q0p, PDB:3q0m, PDB:3q0l, PDB:3bsx, PDB:1m8x]

Subunit: PUM1